RHEA:39183: 3-oxodocosanoyl-CoA + NADPH + H(+) = (3R)-hydroxydocosanoyl-CoA + NADP(+)

Left side:
- 3-oxodocosanoyl-CoA [3-oxodocosanoyl-CoA(4−)]: CHEBI:71451; formula C43H72N7O18P3S, charge -4; SMILES CCCCCCCCCCCCCCCCCCCC(=O)CC(=O)SCCNC(=O)CCNC(=O)[C@H](O)C(C)(C)COP(=O)([O-])OP(=O)([O-])OC[C@H]1O[C@@H](n2cnc3c(N)ncnc32)[C@H](O)[C@@H]1OP(=O)([O-])[O-]
- NADPH [NADPH(4−)]: CHEBI:57783; formula C21H26N7O17P3, charge -4; SMILES NC(=O)C1=CN([C@@H]2O[C@H](COP(=O)([O-])OP(=O)([O-])OC[C@H]3O[C@@H](n4cnc5c(N)ncnc54)[C@H](OP(=O)([O-])[O-])[C@@H]3O)[C@@H](O)[C@H]2O)C=CC1
- H(+) [hydron]: CHEBI:15378; formula H, charge 1; SMILES [H+]
Right side:
- (3R)-hydroxydocosanoyl-CoA [(R)-3-hydroxydocosanoyl-CoA(4−)]: CHEBI:76375; formula C43H74N7O18P3S, charge -4; SMILES CCCCCCCCCCCCCCCCCCC[C@@H](O)CC(=O)SCCNC(=O)CCNC(=O)[C@H](O)C(C)(C)COP(=O)([O-])OP(=O)([O-])OC[C@H]1O[C@@H](n2cnc3c(N)ncnc32)[C@H](O)[C@@H]1OP(=O)([O-])[O-]
- NADP(+) [NADP(3−)]: CHEBI:58349; formula C21H25N7O17P3, charge -3; SMILES NC(=O)c1ccc[n+]([C@@H]2O[C@H](COP(=O)([O-])OP(=O)([O-])OC[C@H]3O[C@@H](n4cnc5c(N)ncnc54)[C@H](OP(=O)([O-])[O-])[C@@H]3O)[C@@H](O)[C@H]2O)c1
Reaction SMILES (left to right): CCCCCCCCCCCCCCCCCCCC(=O)CC(=O)SCCNC(=O)CCNC(=O)[C@H](O)C(C)(C)COP(=O)([O-])OP(=O)([O-])OC[C@H]1O[C@@H](N2C=NC3=C2N=CN=C3N)[C@H](O)[C@@H]1OP(=O)([O-])[O-].NC(=O)C1=CN([C@@H]2O[C@H](COP(=O)([O-])OP(=O)([O-])OC[C@H]3O[C@@H](N4C=NC5=C4N=CN=C5N)[C@H](OP(=O)([O-])[O-])[C@@H]3O)[C@@H](O)[C@H]2O)C=CC1.[H+]>>CCCCCCCCCCCCCCCCCCC[C@@H](O)CC(=O)SCCNC(=O)CCNC(=O)[C@H](O)C(C)(C)COP(=O)([O-])OP(=O)([O-])OC[C@H]1O[C@@H](N2C=NC3=C2N=CN=C3N)[C@H](O)[C@@H]1OP(=O)([O-])[O-].NC(=O)C1=CC=C[N+]([C@@H]2O[C@H](COP(=O)([O-])OP(=O)([O-])OC[C@H]3O[C@@H](N4C=NC5=C4N=CN=C5N)[C@H](OP(=O)([O-])[O-])[C@@H]3O)[C@@H](O)[C@H]2O)=C1
Status: approved, chemically balanced.
Gene Ontology function: GO:0018454 acetoacetyl-CoA reductase activity
Specific form of: 3-hydroxydocosanoyl-CoA + NADP(+) = 3-oxodocosanoyl-CoA + NADPH + H(+) (RHEA:35343); a long-chain (3R)-hydroxyacyl-CoA + NADP(+) = a long-chain 3-oxo-fatty acyl-CoA + NADPH + H(+) (RHEA:87639)

Enzymes curated in Swiss-Prot (1 proteins, 1 organisms):
- Saccharomyces cerevisiae (strain ATCC 204508 / S288c) (Baker's yeast): IFA38, Very-long-chain 3-oxoacyl-CoA reductase (P38286; physiological direction left-to-right; curator inference; PMID:17719544)

Literature: PMID:12482854
